Reactions and enzymes of one metabolic pathway
1. S-adenosyl 3-(methylsulfanyl)propylamine + spermidine = S-methyl-5'-thioadenosine + spermine
   enzyme: N1-aminopropylagmatine synthase (EC 2.5.1.104); spermidine synthase (EC 2.5.1.16) [Homo sapiens SRM; Mus musculus Srm; Saccharomyces cerevisiae S288C SPE3; Escherichia coli K-12 speE; Arabidopsis thaliana SPDSYN1, SPDSYN2; Bacillus subtilis subsp. subtilis str. 168 speE]; spermine synthase (EC 2.5.1.22) [Homo sapiens SMS; Mus musculus Sms; Saccharomyces cerevisiae S288C SPE4; Escherichia coli K-12 speE; Arabidopsis thaliana SPMS]; sym-norspermidine synthase (EC 2.5.1.23); thermospermine synthase (EC 2.5.1.79) [Escherichia coli K-12 speE; Arabidopsis thaliana ACL5]
   note: natural substrates
   ids: KEGG R02869; MetaCyc SPERMINE-SYNTHASE-RXN; SABIO-RK 2733; BRENDA BR44280
Gene names in square brackets are Swiss-Prot proteins with that EC number.

Pathway: superpathway of polyamine biosynthesis II (MetaCyc pathway; reactions matched in BKMS-react)